Organism: Homo sapiens

Ligands in cell-cell communication lists:
1. PSPN (Persephin): listed by CellChatDB (via LIANA), CellChatDB v2, CellPhoneDB (via LIANA), LIANA consensus, OmniPath ligrecextra; GDNF signalling; secreted signaling; PMID 11544108, 9491986

Receptor: GFRA4+RET